# GNAO1 (part 5 of 5)
Type: protein
Organism: Homo sapiens
Identifier: P09471
Protein name: Guanine nucleotide-binding protein G(o) subunit alpha

Curated causal relations that act on it:
- OPRL1 (Nociceptin receptor) up-regulates the activity of GNAO1 by binding.
  Evidence (PMID 37742189; Homo sapiens, HEK-293A cell; Subtype(s): GoA, GoB; Source: Bouvier, Martemyanov; Cell line: HEK293T (Bouvier, Martemyanov); % of 1' G protein subtype (GproteinDb merged): 96%): Here, we quantitatively measure the enzymatic activity of GPCRs in living cells and reveal the G protein selectivity of 124 GPCRs with the exact rank order of their G protein preference. Using this information, we establish a classification of GPCRs by functional selectivity, discover the existence of a G12/13-coupled receptor, G15-coupled receptors, and a variety of subclasses for Gi/o-, Gq-, and Gs-coupled receptors, culminating in development of the predictive algorithm of G protein selectivity.
  Evidence (PMID 35302493; Homo sapiens, HEK-293A cell; Subtype(s): GoA, GoB; Source: Bouvier, Martemyanov; Cell line: HEK293T (Bouvier, Martemyanov); % of 1' G protein subtype (GproteinDb merged): 96%): This study describes the development and validation of a genetically encoded ebBRET-based biosensor platform allowing live-cell mapping of GPCR-G protein coupling preferences covering 12 heterotrimeric G proteins. Profiling of 100 therapeutically relevant human GPCRs resulted in 1500 pathway-specific concentration-response curves and revealed a great diversity of coupling profiles ranging from exquisite selectivity to broad promiscuity.In our dataset, which is the first using unmodified GPCRs and Gα proteins (except for Gs), 29% of the receptors coupled to only one family, whereas others displayed more promiscuity by coupling to 2, 3, or 4 families (36%, 25%, and 10%, respectively).
  Evidence (PMID 31160049; Homo sapiens, HEK-293A cell; GPCR-Ga dataset): Here we systematically quantified ligand-induced interactions between 148 GPCRs and all 11 unique G alpha subunit C-termini. For each receptor, we probed chimeric G alpha subunit activation via a transforming growth factor-alpha (TGF alpha) shedding response in HEK293 cells lacking endogenous Gq/11- and G12/13- signaling.   We defined positive coupling if any member of the subfamily scored LogRAi ≥ -1 and negative coupling if all of the members scored LogRAi < -1 (Figure 3A-B). ROC analysis gives AUC = 0.78 (Figure S4A) when considering high-confidence known coupling data and suggested a threshold of LogRAi ≥ -1.0 for defining true couplings.   The score associated to this interaction has a LogRAi ≥ -1.0.
- OPRM1 (Mu-type opioid receptor) up-regulates the activity of GNAO1 by binding.
  Evidence (PMID 31160049; Homo sapiens, HEK-293A cell; GPCR-Ga dataset): Here we systematically quantified ligand-induced interactions between 148 GPCRs and all 11 unique G alpha subunit C-termini. For each receptor, we probed chimeric G alpha subunit activation via a transforming growth factor-alpha (TGF alpha) shedding response in HEK293 cells lacking endogenous Gq/11- and G12/13- signaling.   We defined positive coupling if any member of the subfamily scored LogRAi ≥ -1 and negative coupling if all of the members scored LogRAi < -1 (Figure 3A-B). ROC analysis gives AUC = 0.78 (Figure S4A) when considering high-confidence known coupling data and suggested a threshold of LogRAi ≥ -1.0 for defining true couplings.   The score associated to this interaction has a LogRAi ≥ -1.0.
  Evidence (PMID 37742189; Homo sapiens, HEK-293A cell; Subtype(s): GoA, GoB; Source: Bouvier, Martemyanov; Cell line: HEK293T (Bouvier, Martemyanov); % of 1' G protein subtype (GproteinDb merged): 96%): Here, we quantitatively measure the enzymatic activity of GPCRs in living cells and reveal the G protein selectivity of 124 GPCRs with the exact rank order of their G protein preference. Using this information, we establish a classification of GPCRs by functional selectivity, discover the existence of a G12/13-coupled receptor, G15-coupled receptors, and a variety of subclasses for Gi/o-, Gq-, and Gs-coupled receptors, culminating in development of the predictive algorithm of G protein selectivity.
  Evidence (PMID 35302493; Homo sapiens, HEK-293A cell; Subtype(s): GoA, GoB; Source: Bouvier, Martemyanov; Cell line: HEK293T (Bouvier, Martemyanov); % of 1' G protein subtype (GproteinDb merged): 96%): This study describes the development and validation of a genetically encoded ebBRET-based biosensor platform allowing live-cell mapping of GPCR-G protein coupling preferences covering 12 heterotrimeric G proteins. Profiling of 100 therapeutically relevant human GPCRs resulted in 1500 pathway-specific concentration-response curves and revealed a great diversity of coupling profiles ranging from exquisite selectivity to broad promiscuity.In our dataset, which is the first using unmodified GPCRs and Gα proteins (except for Gs), 29% of the receptors coupled to only one family, whereas others displayed more promiscuity by coupling to 2, 3, or 4 families (36%, 25%, and 10%, respectively).
- OXGR1 (2-oxoglutarate receptor 1) up-regulates the activity of GNAO1 by binding.
  Evidence (PMID 31160049; Homo sapiens, HEK-293A cell; GPCR-Ga dataset): Here we systematically quantified ligand-induced interactions between 148 GPCRs and all 11 unique G alpha subunit C-termini. For each receptor, we probed chimeric G alpha subunit activation via a transforming growth factor-alpha (TGF alpha) shedding response in HEK293 cells lacking endogenous Gq/11- and G12/13- signaling.   We defined positive coupling if any member of the subfamily scored LogRAi ≥ -1 and negative coupling if all of the members scored LogRAi < -1 (Figure 3A-B). ROC analysis gives AUC = 0.78 (Figure S4A) when considering high-confidence known coupling data and suggested a threshold of LogRAi ≥ -1.0 for defining true couplings.   The score associated to this interaction has a LogRAi ≥ -1.0.
  Evidence (PMID 37742189; Homo sapiens, HEK-293A cell; Subtype(s): GoA; Source: Martemyanov; Cell line: HEK293T (Martemyanov); % of 1' G protein subtype (GproteinDb merged): 41%): Here, we quantitatively measure the enzymatic activity of GPCRs in living cells and reveal the G protein selectivity of 124 GPCRs with the exact rank order of their G protein preference. Using this information, we establish a classification of GPCRs by functional selectivity, discover the existence of a G12/13-coupled receptor, G15-coupled receptors, and a variety of subclasses for Gi/o-, Gq-, and Gs-coupled receptors, culminating in development of the predictive algorithm of G protein selectivity.
- OXTR (Oxytocin receptor) up-regulates the activity of GNAO1 by binding.
  Evidence (PMID 37742189; Homo sapiens, HEK-293A cell; Subtype(s): GoA; Source: Martemyanov; Cell line: HEK293T (Martemyanov); % of 1' G protein subtype (GproteinDb merged): 6%): Here, we quantitatively measure the enzymatic activity of GPCRs in living cells and reveal the G protein selectivity of 124 GPCRs with the exact rank order of their G protein preference. Using this information, we establish a classification of GPCRs by functional selectivity, discover the existence of a G12/13-coupled receptor, G15-coupled receptors, and a variety of subclasses for Gi/o-, Gq-, and Gs-coupled receptors, culminating in development of the predictive algorithm of G protein selectivity.
- P2RY1 (P2Y purinoceptor 1) up-regulates the activity of GNAO1 by binding.
  Evidence (PMID 31160049; Homo sapiens, HEK-293A cell; GPCR-Ga dataset): Here we systematically quantified ligand-induced interactions between 148 GPCRs and all 11 unique G alpha subunit C-termini. For each receptor, we probed chimeric G alpha subunit activation via a transforming growth factor-alpha (TGF alpha) shedding response in HEK293 cells lacking endogenous Gq/11- and G12/13- signaling.   We defined positive coupling if any member of the subfamily scored LogRAi ≥ -1 and negative coupling if all of the members scored LogRAi < -1 (Figure 3A-B). ROC analysis gives AUC = 0.78 (Figure S4A) when considering high-confidence known coupling data and suggested a threshold of LogRAi ≥ -1.0 for defining true couplings.   The score associated to this interaction has a LogRAi ≥ -1.0.
- P2RY10 (Putative P2Y purinoceptor 10) up-regulates the activity of GNAO1 by binding.
  Evidence (PMID 31160049; Homo sapiens, HEK-293A cell; GPCR-Ga dataset): Here we systematically quantified ligand-induced interactions between 148 GPCRs and all 11 unique G alpha subunit C-termini. For each receptor, we probed chimeric G alpha subunit activation via a transforming growth factor-alpha (TGF alpha) shedding response in HEK293 cells lacking endogenous Gq/11- and G12/13- signaling.   We defined positive coupling if any member of the subfamily scored LogRAi ≥ -1 and negative coupling if all of the members scored LogRAi < -1 (Figure 3A-B). ROC analysis gives AUC = 0.78 (Figure S4A) when considering high-confidence known coupling data and suggested a threshold of LogRAi ≥ -1.0 for defining true couplings.   The score associated to this interaction has a LogRAi ≥ -1.0.
- P2RY11 (P2Y purinoceptor 11) up-regulates the activity of GNAO1 by binding.
  Evidence (PMID 31160049; Homo sapiens, HEK-293A cell; GPCR-Ga dataset): Here we systematically quantified ligand-induced interactions between 148 GPCRs and all 11 unique G alpha subunit C-termini. For each receptor, we probed chimeric G alpha subunit activation via a transforming growth factor-alpha (TGF alpha) shedding response in HEK293 cells lacking endogenous Gq/11- and G12/13- signaling.   We defined positive coupling if any member of the subfamily scored LogRAi ≥ -1 and negative coupling if all of the members scored LogRAi < -1 (Figure 3A-B). ROC analysis gives AUC = 0.78 (Figure S4A) when considering high-confidence known coupling data and suggested a threshold of LogRAi ≥ -1.0 for defining true couplings.   The score associated to this interaction has a LogRAi ≥ -1.0.
- P2RY12 (P2Y purinoceptor 12) up-regulates the activity of GNAO1 by binding.
  Evidence (PMID 31160049; Homo sapiens, HEK-293A cell; GPCR-Ga dataset): Here we systematically quantified ligand-induced interactions between 148 GPCRs and all 11 unique G alpha subunit C-termini. For each receptor, we probed chimeric G alpha subunit activation via a transforming growth factor-alpha (TGF alpha) shedding response in HEK293 cells lacking endogenous Gq/11- and G12/13- signaling.   We defined positive coupling if any member of the subfamily scored LogRAi ≥ -1 and negative coupling if all of the members scored LogRAi < -1 (Figure 3A-B). ROC analysis gives AUC = 0.78 (Figure S4A) when considering high-confidence known coupling data and suggested a threshold of LogRAi ≥ -1.0 for defining true couplings.   The score associated to this interaction has a LogRAi ≥ -1.0.
- P2RY13 (P2Y purinoceptor 13) up-regulates the activity of GNAO1 by binding.
  Evidence (PMID 31160049; Homo sapiens, HEK-293A cell; GPCR-Ga dataset): Here we systematically quantified ligand-induced interactions between 148 GPCRs and all 11 unique G alpha subunit C-termini. For each receptor, we probed chimeric G alpha subunit activation via a transforming growth factor-alpha (TGF alpha) shedding response in HEK293 cells lacking endogenous Gq/11- and G12/13- signaling.   We defined positive coupling if any member of the subfamily scored LogRAi ≥ -1 and negative coupling if all of the members scored LogRAi < -1 (Figure 3A-B). ROC analysis gives AUC = 0.78 (Figure S4A) when considering high-confidence known coupling data and suggested a threshold of LogRAi ≥ -1.0 for defining true couplings.   The score associated to this interaction has a LogRAi ≥ -1.0.
- P2RY14 (P2Y purinoceptor 14) up-regulates the activity of GNAO1 by binding.
  Evidence (PMID 31160049; Homo sapiens, HEK-293A cell; GPCR-Ga dataset): Here we systematically quantified ligand-induced interactions between 148 GPCRs and all 11 unique G alpha subunit C-termini. For each receptor, we probed chimeric G alpha subunit activation via a transforming growth factor-alpha (TGF alpha) shedding response in HEK293 cells lacking endogenous Gq/11- and G12/13- signaling.   We defined positive coupling if any member of the subfamily scored LogRAi ≥ -1 and negative coupling if all of the members scored LogRAi < -1 (Figure 3A-B). ROC analysis gives AUC = 0.78 (Figure S4A) when considering high-confidence known coupling data and suggested a threshold of LogRAi ≥ -1.0 for defining true couplings.   The score associated to this interaction has a LogRAi ≥ -1.0.
- P2RY2 (P2Y purinoceptor 2) up-regulates the activity of GNAO1 by binding.
  Evidence (PMID 35302493; Homo sapiens, HEK-293A cell; Subtype(s): GoA, GoB; Source: Bouvier; Cell line: HEK293T (Bouvier); % of 1' G protein subtype (GproteinDb merged): 96%): This study describes the development and validation of a genetically encoded ebBRET-based biosensor platform allowing live-cell mapping of GPCR-G protein coupling preferences covering 12 heterotrimeric G proteins. Profiling of 100 therapeutically relevant human GPCRs resulted in 1500 pathway-specific concentration-response curves and revealed a great diversity of coupling profiles ranging from exquisite selectivity to broad promiscuity.In our dataset, which is the first using unmodified GPCRs and Gα proteins (except for Gs), 29% of the receptors coupled to only one family, whereas others displayed more promiscuity by coupling to 2, 3, or 4 families (36%, 25%, and 10%, respectively).
- P2RY4 (P2Y purinoceptor 4) up-regulates the activity of GNAO1 by binding.
  Evidence (PMID 31160049; Homo sapiens, HEK-293A cell; GPCR-Ga dataset): Here we systematically quantified ligand-induced interactions between 148 GPCRs and all 11 unique G alpha subunit C-termini. For each receptor, we probed chimeric G alpha subunit activation via a transforming growth factor-alpha (TGF alpha) shedding response in HEK293 cells lacking endogenous Gq/11- and G12/13- signaling.   We defined positive coupling if any member of the subfamily scored LogRAi ≥ -1 and negative coupling if all of the members scored LogRAi < -1 (Figure 3A-B). ROC analysis gives AUC = 0.78 (Figure S4A) when considering high-confidence known coupling data and suggested a threshold of LogRAi ≥ -1.0 for defining true couplings.   The score associated to this interaction has a LogRAi ≥ -1.0.
- P2RY6 (P2Y purinoceptor 6) up-regulates the activity of GNAO1 by binding.
  Evidence (PMID 31160049; Homo sapiens, HEK-293A cell; GPCR-Ga dataset): Here we systematically quantified ligand-induced interactions between 148 GPCRs and all 11 unique G alpha subunit C-termini. For each receptor, we probed chimeric G alpha subunit activation via a transforming growth factor-alpha (TGF alpha) shedding response in HEK293 cells lacking endogenous Gq/11- and G12/13- signaling.   We defined positive coupling if any member of the subfamily scored LogRAi ≥ -1 and negative coupling if all of the members scored LogRAi < -1 (Figure 3A-B). ROC analysis gives AUC = 0.78 (Figure S4A) when considering high-confidence known coupling data and suggested a threshold of LogRAi ≥ -1.0 for defining true couplings.   The score associated to this interaction has a LogRAi ≥ -1.0.
- PRLHR (Prolactin-releasing peptide receptor) up-regulates the activity of GNAO1 by binding.
  Evidence (PMID 31160049; Homo sapiens, HEK-293A cell; GPCR-Ga dataset): Here we systematically quantified ligand-induced interactions between 148 GPCRs and all 11 unique G alpha subunit C-termini. For each receptor, we probed chimeric G alpha subunit activation via a transforming growth factor-alpha (TGF alpha) shedding response in HEK293 cells lacking endogenous Gq/11- and G12/13- signaling.   We defined positive coupling if any member of the subfamily scored LogRAi ≥ -1 and negative coupling if all of the members scored LogRAi < -1 (Figure 3A-B). ROC analysis gives AUC = 0.78 (Figure S4A) when considering high-confidence known coupling data and suggested a threshold of LogRAi ≥ -1.0 for defining true couplings.   The score associated to this interaction has a LogRAi ≥ -1.0.
- PTAFR (Platelet-activating factor receptor) up-regulates the activity of GNAO1 by binding.
  Evidence (PMID 31160049; Homo sapiens, HEK-293A cell; GPCR-Ga dataset): Here we systematically quantified ligand-induced interactions between 148 GPCRs and all 11 unique G alpha subunit C-termini. For each receptor, we probed chimeric G alpha subunit activation via a transforming growth factor-alpha (TGF alpha) shedding response in HEK293 cells lacking endogenous Gq/11- and G12/13- signaling.   We defined positive coupling if any member of the subfamily scored LogRAi ≥ -1 and negative coupling if all of the members scored LogRAi < -1 (Figure 3A-B). ROC analysis gives AUC = 0.78 (Figure S4A) when considering high-confidence known coupling data and suggested a threshold of LogRAi ≥ -1.0 for defining true couplings.   The score associated to this interaction has a LogRAi ≥ -1.0.
- PTGDR2 (Prostaglandin D2 receptor 2) up-regulates the activity of GNAO1 by binding.
  Evidence (PMID 37742189; Homo sapiens, HEK-293A cell; Subtype(s): GoA; Source: Martemyanov; Cell line: HEK293T (Martemyanov); % of 1' G protein subtype (GproteinDb merged): 100%): Here, we quantitatively measure the enzymatic activity of GPCRs in living cells and reveal the G protein selectivity of 124 GPCRs with the exact rank order of their G protein preference. Using this information, we establish a classification of GPCRs by functional selectivity, discover the existence of a G12/13-coupled receptor, G15-coupled receptors, and a variety of subclasses for Gi/o-, Gq-, and Gs-coupled receptors, culminating in development of the predictive algorithm of G protein selectivity.
- PTGER1 (Prostaglandin E2 receptor EP1 subtype) up-regulates the activity of GNAO1 by binding.
  Evidence (PMID 37742189; Homo sapiens, HEK-293A cell; Subtype(s): GoA, GoB; Source: Bouvier, Martemyanov; Cell line: HEK293T (Bouvier, Martemyanov); % of 1' G protein subtype (GproteinDb merged): 67%): Here, we quantitatively measure the enzymatic activity of GPCRs in living cells and reveal the G protein selectivity of 124 GPCRs with the exact rank order of their G protein preference. Using this information, we establish a classification of GPCRs by functional selectivity, discover the existence of a G12/13-coupled receptor, G15-coupled receptors, and a variety of subclasses for Gi/o-, Gq-, and Gs-coupled receptors, culminating in development of the predictive algorithm of G protein selectivity.
  Evidence (PMID 35302493; Homo sapiens, HEK-293A cell; Subtype(s): GoA, GoB; Source: Bouvier, Martemyanov; Cell line: HEK293T (Bouvier, Martemyanov); % of 1' G protein subtype (GproteinDb merged): 67%): This study describes the development and validation of a genetically encoded ebBRET-based biosensor platform allowing live-cell mapping of GPCR-G protein coupling preferences covering 12 heterotrimeric G proteins. Profiling of 100 therapeutically relevant human GPCRs resulted in 1500 pathway-specific concentration-response curves and revealed a great diversity of coupling profiles ranging from exquisite selectivity to broad promiscuity.In our dataset, which is the first using unmodified GPCRs and Gα proteins (except for Gs), 29% of the receptors coupled to only one family, whereas others displayed more promiscuity by coupling to 2, 3, or 4 families (36%, 25%, and 10%, respectively).
- PTGER3 (Prostaglandin E2 receptor EP3 subtype) up-regulates the activity of GNAO1 by binding.
  Evidence (PMID 37742189; Homo sapiens, HEK-293A cell; Subtype(s): GoA, GoB; Source: Bouvier, Martemyanov; Cell line: HEK293T (Bouvier, Martemyanov); HEK293A (); % of 1' G protein subtype (GproteinDb merged): 99%): Here, we quantitatively measure the enzymatic activity of GPCRs in living cells and reveal the G protein selectivity of 124 GPCRs with the exact rank order of their G protein preference. Using this information, we establish a classification of GPCRs by functional selectivity, discover the existence of a G12/13-coupled receptor, G15-coupled receptors, and a variety of subclasses for Gi/o-, Gq-, and Gs-coupled receptors, culminating in development of the predictive algorithm of G protein selectivity.
  Evidence (PMID 35302493; Homo sapiens, HEK-293A cell; Subtype(s): GoA, GoB; Source: Bouvier, Martemyanov; Cell line: HEK293T (Bouvier, Martemyanov); HEK293A (); % of 1' G protein subtype (GproteinDb merged): 99%): This study describes the development and validation of a genetically encoded ebBRET-based biosensor platform allowing live-cell mapping of GPCR-G protein coupling preferences covering 12 heterotrimeric G proteins. Profiling of 100 therapeutically relevant human GPCRs resulted in 1500 pathway-specific concentration-response curves and revealed a great diversity of coupling profiles ranging from exquisite selectivity to broad promiscuity.In our dataset, which is the first using unmodified GPCRs and Gα proteins (except for Gs), 29% of the receptors coupled to only one family, whereas others displayed more promiscuity by coupling to 2, 3, or 4 families (36%, 25%, and 10%, respectively).
  Evidence (PMID 31160049; Homo sapiens, HEK-293A cell; GPCR-Ga dataset): Here we systematically quantified ligand-induced interactions between 148 GPCRs and all 11 unique G alpha subunit C-termini. For each receptor, we probed chimeric G alpha subunit activation via a transforming growth factor-alpha (TGF alpha) shedding response in HEK293 cells lacking endogenous Gq/11- and G12/13- signaling.   We defined positive coupling if any member of the subfamily scored LogRAi ≥ -1 and negative coupling if all of the members scored LogRAi < -1 (Figure 3A-B). ROC analysis gives AUC = 0.78 (Figure S4A) when considering high-confidence known coupling data and suggested a threshold of LogRAi ≥ -1.0 for defining true couplings.   The score associated to this interaction has a LogRAi ≥ -1.0.
- PTGER4 (Prostaglandin E2 receptor EP4 subtype) up-regulates the activity of GNAO1 by binding.
  Evidence (PMID 35302493; Homo sapiens, HEK-293A cell; Subtype(s): GoA, GoB; Source: Bouvier, Martemyanov; Cell line: HEK293T (Bouvier, Martemyanov); HEK293A (); % of 1' G protein subtype (GproteinDb merged): 67%): This study describes the development and validation of a genetically encoded ebBRET-based biosensor platform allowing live-cell mapping of GPCR-G protein coupling preferences covering 12 heterotrimeric G proteins. Profiling of 100 therapeutically relevant human GPCRs resulted in 1500 pathway-specific concentration-response curves and revealed a great diversity of coupling profiles ranging from exquisite selectivity to broad promiscuity.In our dataset, which is the first using unmodified GPCRs and Gα proteins (except for Gs), 29% of the receptors coupled to only one family, whereas others displayed more promiscuity by coupling to 2, 3, or 4 families (36%, 25%, and 10%, respectively).
  Evidence (PMID 37742189; Homo sapiens, HEK-293A cell; Subtype(s): GoA, GoB; Source: Bouvier, Martemyanov; Cell line: HEK293T (Bouvier, Martemyanov); HEK293A (); % of 1' G protein subtype (GproteinDb merged): 67%): Here, we quantitatively measure the enzymatic activity of GPCRs in living cells and reveal the G protein selectivity of 124 GPCRs with the exact rank order of their G protein preference. Using this information, we establish a classification of GPCRs by functional selectivity, discover the existence of a G12/13-coupled receptor, G15-coupled receptors, and a variety of subclasses for Gi/o-, Gq-, and Gs-coupled receptors, culminating in development of the predictive algorithm of G protein selectivity.
- PTGFR (Prostaglandin F2-alpha receptor) up-regulates the activity of GNAO1 by binding.
  Evidence (PMID 35302493; Homo sapiens, HEK-293A cell; Subtype(s): GoA, GoB; Source: Bouvier; Cell line: HEK293T (Bouvier); % of 1' G protein subtype (GproteinDb merged): 72%): This study describes the development and validation of a genetically encoded ebBRET-based biosensor platform allowing live-cell mapping of GPCR-G protein coupling preferences covering 12 heterotrimeric G proteins. Profiling of 100 therapeutically relevant human GPCRs resulted in 1500 pathway-specific concentration-response curves and revealed a great diversity of coupling profiles ranging from exquisite selectivity to broad promiscuity.In our dataset, which is the first using unmodified GPCRs and Gα proteins (except for Gs), 29% of the receptors coupled to only one family, whereas others displayed more promiscuity by coupling to 2, 3, or 4 families (36%, 25%, and 10%, respectively).
- PTH1R (Parathyroid hormone/parathyroid hormone-related peptide receptor) up-regulates the activity of GNAO1 by binding.
  Evidence (PMID 37742189; Homo sapiens, HEK-293A cell; Subtype(s): GoA, GoB; Source: Bouvier, Martemyanov; Cell line: HEK293T (Bouvier, Martemyanov); % of 1' G protein subtype (GproteinDb merged): 71%): Here, we quantitatively measure the enzymatic activity of GPCRs in living cells and reveal the G protein selectivity of 124 GPCRs with the exact rank order of their G protein preference. Using this information, we establish a classification of GPCRs by functional selectivity, discover the existence of a G12/13-coupled receptor, G15-coupled receptors, and a variety of subclasses for Gi/o-, Gq-, and Gs-coupled receptors, culminating in development of the predictive algorithm of G protein selectivity.
  Evidence (PMID 35302493; Homo sapiens, HEK-293A cell; Subtype(s): GoA, GoB; Source: Bouvier, Martemyanov; Cell line: HEK293T (Bouvier, Martemyanov); % of 1' G protein subtype (GproteinDb merged): 71%): This study describes the development and validation of a genetically encoded ebBRET-based biosensor platform allowing live-cell mapping of GPCR-G protein coupling preferences covering 12 heterotrimeric G proteins. Profiling of 100 therapeutically relevant human GPCRs resulted in 1500 pathway-specific concentration-response curves and revealed a great diversity of coupling profiles ranging from exquisite selectivity to broad promiscuity.In our dataset, which is the first using unmodified GPCRs and Gα proteins (except for Gs), 29% of the receptors coupled to only one family, whereas others displayed more promiscuity by coupling to 2, 3, or 4 families (36%, 25%, and 10%, respectively).
- S1PR1 (Sphingosine 1-phosphate receptor 1) up-regulates the activity of GNAO1 by binding.
  Evidence (PMID 31160049; Homo sapiens, HEK-293A cell; GPCR-Ga dataset): Here we systematically quantified ligand-induced interactions between 148 GPCRs and all 11 unique G alpha subunit C-termini. For each receptor, we probed chimeric G alpha subunit activation via a transforming growth factor-alpha (TGF alpha) shedding response in HEK293 cells lacking endogenous Gq/11- and G12/13- signaling.   We defined positive coupling if any member of the subfamily scored LogRAi ≥ -1 and negative coupling if all of the members scored LogRAi < -1 (Figure 3A-B). ROC analysis gives AUC = 0.78 (Figure S4A) when considering high-confidence known coupling data and suggested a threshold of LogRAi ≥ -1.0 for defining true couplings.   The score associated to this interaction has a LogRAi ≥ -1.0.
  Evidence (PMID 35302493; Homo sapiens, HEK-293A cell; Subtype(s): GoA, GoB; Source: Bouvier; Cell line: HEK293T (Bouvier); % of 1' G protein subtype (GproteinDb merged): 95%): This study describes the development and validation of a genetically encoded ebBRET-based biosensor platform allowing live-cell mapping of GPCR-G protein coupling preferences covering 12 heterotrimeric G proteins. Profiling of 100 therapeutically relevant human GPCRs resulted in 1500 pathway-specific concentration-response curves and revealed a great diversity of coupling profiles ranging from exquisite selectivity to broad promiscuity.In our dataset, which is the first using unmodified GPCRs and Gα proteins (except for Gs), 29% of the receptors coupled to only one family, whereas others displayed more promiscuity by coupling to 2, 3, or 4 families (36%, 25%, and 10%, respectively).
- S1PR2 (Sphingosine 1-phosphate receptor 2) up-regulates the activity of GNAO1 by binding.
  Evidence (PMID 31160049; Homo sapiens; GPCR-Ga dataset): Here we systematically quantified ligand-induced interactions between 148 GPCRs and all 11 unique G alpha subunit C-termini. For each receptor, we probed chimeric G alpha subunit activation via a transforming growth factor-alpha (TGF alpha) shedding response in HEK293 cells lacking endogenous Gq/11- and G12/13- signaling.   We defined positive coupling if any member of the subfamily scored LogRAi ≥ -1 and negative coupling if all of the members scored LogRAi < -1 (Figure 3A-B). ROC analysis gives AUC = 0.78 (Figure S4A) when considering high-confidence known coupling data and suggested a threshold of LogRAi ≥ -1.0 for defining true couplings.   The score associated to this interaction has a LogRAi ≥ -1.0.
- S1PR3 (Sphingosine 1-phosphate receptor 3) up-regulates the activity of GNAO1 by binding.
  Evidence (PMID 31160049; Homo sapiens, HEK-293A cell; GPCR-Ga dataset): Here we systematically quantified ligand-induced interactions between 148 GPCRs and all 11 unique G alpha subunit C-termini. For each receptor, we probed chimeric G alpha subunit activation via a transforming growth factor-alpha (TGF alpha) shedding response in HEK293 cells lacking endogenous Gq/11- and G12/13- signaling.   We defined positive coupling if any member of the subfamily scored LogRAi ≥ -1 and negative coupling if all of the members scored LogRAi < -1 (Figure 3A-B). ROC analysis gives AUC = 0.78 (Figure S4A) when considering high-confidence known coupling data and suggested a threshold of LogRAi ≥ -1.0 for defining true couplings.   The score associated to this interaction has a LogRAi ≥ -1.0.
- SCTR (Secretin receptor) up-regulates the activity of GNAO1 by binding.
  Evidence (PMID 37742189; Homo sapiens, HEK-293A cell; Subtype(s): GoA; Source: Martemyanov; Cell line: HEK293T (Martemyanov); % of 1' G protein subtype (GproteinDb merged): 7%): Here, we quantitatively measure the enzymatic activity of GPCRs in living cells and reveal the G protein selectivity of 124 GPCRs with the exact rank order of their G protein preference. Using this information, we establish a classification of GPCRs by functional selectivity, discover the existence of a G12/13-coupled receptor, G15-coupled receptors, and a variety of subclasses for Gi/o-, Gq-, and Gs-coupled receptors, culminating in development of the predictive algorithm of G protein selectivity.
- SSTR1 (Somatostatin receptor type 1) up-regulates the activity of GNAO1 by binding.
  Evidence (PMID 37742189; Homo sapiens, HEK-293A cell; Subtype(s): GoA; Source: Martemyanov; Cell line: HEK293T (Martemyanov); % of 1' G protein subtype (GproteinDb merged): 100%): Here, we quantitatively measure the enzymatic activity of GPCRs in living cells and reveal the G protein selectivity of 124 GPCRs with the exact rank order of their G protein preference. Using this information, we establish a classification of GPCRs by functional selectivity, discover the existence of a G12/13-coupled receptor, G15-coupled receptors, and a variety of subclasses for Gi/o-, Gq-, and Gs-coupled receptors, culminating in development of the predictive algorithm of G protein selectivity.
- SSTR2 (Somatostatin receptor type 2) up-regulates the activity of GNAO1 by binding.
  Evidence (PMID 35302493; Homo sapiens, HEK-293A cell; Subtype(s): GoA, GoB; Source: Bouvier, Martemyanov; Cell line: HEK293T (Bouvier, Martemyanov); % of 1' G protein subtype (GproteinDb merged): 96%): This study describes the development and validation of a genetically encoded ebBRET-based biosensor platform allowing live-cell mapping of GPCR-G protein coupling preferences covering 12 heterotrimeric G proteins. Profiling of 100 therapeutically relevant human GPCRs resulted in 1500 pathway-specific concentration-response curves and revealed a great diversity of coupling profiles ranging from exquisite selectivity to broad promiscuity.In our dataset, which is the first using unmodified GPCRs and Gα proteins (except for Gs), 29% of the receptors coupled to only one family, whereas others displayed more promiscuity by coupling to 2, 3, or 4 families (36%, 25%, and 10%, respectively).
  Evidence (PMID 37742189; Homo sapiens, HEK-293A cell; Subtype(s): GoA, GoB; Source: Bouvier, Martemyanov; Cell line: HEK293T (Bouvier, Martemyanov); % of 1' G protein subtype (GproteinDb merged): 96%): Here, we quantitatively measure the enzymatic activity of GPCRs in living cells and reveal the G protein selectivity of 124 GPCRs with the exact rank order of their G protein preference. Using this information, we establish a classification of GPCRs by functional selectivity, discover the existence of a G12/13-coupled receptor, G15-coupled receptors, and a variety of subclasses for Gi/o-, Gq-, and Gs-coupled receptors, culminating in development of the predictive algorithm of G protein selectivity.
- SSTR3 (Somatostatin receptor type 3) up-regulates the activity of GNAO1 by binding.
  Evidence (PMID 37742189; Homo sapiens, HEK-293A cell; Subtype(s): GoA; Source: Martemyanov; Cell line: HEK293T (Martemyanov); % of 1' G protein subtype (GproteinDb merged): 100%): Here, we quantitatively measure the enzymatic activity of GPCRs in living cells and reveal the G protein selectivity of 124 GPCRs with the exact rank order of their G protein preference. Using this information, we establish a classification of GPCRs by functional selectivity, discover the existence of a G12/13-coupled receptor, G15-coupled receptors, and a variety of subclasses for Gi/o-, Gq-, and Gs-coupled receptors, culminating in development of the predictive algorithm of G protein selectivity.
- SSTR4 (Somatostatin receptor type 4) up-regulates the activity of GNAO1 by binding.
  Evidence (PMID 37742189; Homo sapiens, HEK-293A cell; Subtype(s): GoA; Source: Martemyanov; Cell line: HEK293T (Martemyanov); % of 1' G protein subtype (GproteinDb merged): 100%): Here, we quantitatively measure the enzymatic activity of GPCRs in living cells and reveal the G protein selectivity of 124 GPCRs with the exact rank order of their G protein preference. Using this information, we establish a classification of GPCRs by functional selectivity, discover the existence of a G12/13-coupled receptor, G15-coupled receptors, and a variety of subclasses for Gi/o-, Gq-, and Gs-coupled receptors, culminating in development of the predictive algorithm of G protein selectivity.
- SSTR5 (Somatostatin receptor type 5) up-regulates the activity of GNAO1 by binding.
  Evidence (PMID 31160049; Homo sapiens, HEK-293A cell; GPCR-Ga dataset): Here we systematically quantified ligand-induced interactions between 148 GPCRs and all 11 unique G alpha subunit C-termini. For each receptor, we probed chimeric G alpha subunit activation via a transforming growth factor-alpha (TGF alpha) shedding response in HEK293 cells lacking endogenous Gq/11- and G12/13- signaling.   We defined positive coupling if any member of the subfamily scored LogRAi ≥ -1 and negative coupling if all of the members scored LogRAi < -1 (Figure 3A-B). ROC analysis gives AUC = 0.78 (Figure S4A) when considering high-confidence known coupling data and suggested a threshold of LogRAi ≥ -1.0 for defining true couplings.   The score associated to this interaction has a LogRAi ≥ -1.0.
  Evidence (PMID 37742189; Homo sapiens, HEK-293A cell; Subtype(s): GoA; Source: Martemyanov; Cell line: HEK293T (Martemyanov); % of 1' G protein subtype (GproteinDb merged): 100%): Here, we quantitatively measure the enzymatic activity of GPCRs in living cells and reveal the G protein selectivity of 124 GPCRs with the exact rank order of their G protein preference. Using this information, we establish a classification of GPCRs by functional selectivity, discover the existence of a G12/13-coupled receptor, G15-coupled receptors, and a variety of subclasses for Gi/o-, Gq-, and Gs-coupled receptors, culminating in development of the predictive algorithm of G protein selectivity.
- SUCNR1 (Succinate receptor 1) up-regulates the activity of GNAO1 by binding.
  Evidence (PMID 37742189; Homo sapiens, HEK-293A cell; Subtype(s): GoA; Source: Martemyanov; Cell line: HEK293T (Martemyanov); % of 1' G protein subtype (GproteinDb merged): 100%): Here, we quantitatively measure the enzymatic activity of GPCRs in living cells and reveal the G protein selectivity of 124 GPCRs with the exact rank order of their G protein preference. Using this information, we establish a classification of GPCRs by functional selectivity, discover the existence of a G12/13-coupled receptor, G15-coupled receptors, and a variety of subclasses for Gi/o-, Gq-, and Gs-coupled receptors, culminating in development of the predictive algorithm of G protein selectivity.
- TACR1 (Substance-P receptor) up-regulates the activity of GNAO1 by binding.
  Evidence (PMID 31160049; Homo sapiens; GPCR-Ga dataset): Here we systematically quantified ligand-induced interactions between 148 GPCRs and all 11 unique G alpha subunit C-termini. For each receptor, we probed chimeric G alpha subunit activation via a transforming growth factor-alpha (TGF alpha) shedding response in HEK293 cells lacking endogenous Gq/11- and G12/13- signaling.   We defined positive coupling if any member of the subfamily scored LogRAi ≥ -1 and negative coupling if all of the members scored LogRAi < -1 (Figure 3A-B). ROC analysis gives AUC = 0.78 (Figure S4A) when considering high-confidence known coupling data and suggested a threshold of LogRAi ≥ -1.0 for defining true couplings.   The score associated to this interaction has a LogRAi ≥ -1.0.
  Evidence (PMID 37742189; Homo sapiens, HEK-293A cell; Subtype(s): GoA; Source: Martemyanov; Cell line: HEK293T (Martemyanov); % of 1' G protein subtype (GproteinDb merged): 6%): Here, we quantitatively measure the enzymatic activity of GPCRs in living cells and reveal the G protein selectivity of 124 GPCRs with the exact rank order of their G protein preference. Using this information, we establish a classification of GPCRs by functional selectivity, discover the existence of a G12/13-coupled receptor, G15-coupled receptors, and a variety of subclasses for Gi/o-, Gq-, and Gs-coupled receptors, culminating in development of the predictive algorithm of G protein selectivity.
- TACR2 (Substance-K receptor) up-regulates the activity of GNAO1 by binding.
  Evidence (PMID 37742189; Homo sapiens, HEK-293A cell; Subtype(s): GoA; Source: Martemyanov; Cell line: HEK293T (Martemyanov); % of 1' G protein subtype (GproteinDb merged): 29%): Here, we quantitatively measure the enzymatic activity of GPCRs in living cells and reveal the G protein selectivity of 124 GPCRs with the exact rank order of their G protein preference. Using this information, we establish a classification of GPCRs by functional selectivity, discover the existence of a G12/13-coupled receptor, G15-coupled receptors, and a variety of subclasses for Gi/o-, Gq-, and Gs-coupled receptors, culminating in development of the predictive algorithm of G protein selectivity.
- TACR3 (Neuromedin-K receptor) up-regulates the activity of GNAO1 by binding.
  Evidence (PMID 37742189; Homo sapiens, HEK-293A cell; Subtype(s): GoA; Source: Martemyanov; Cell line: HEK293T (Martemyanov); % of 1' G protein subtype (GproteinDb merged): 7%): Here, we quantitatively measure the enzymatic activity of GPCRs in living cells and reveal the G protein selectivity of 124 GPCRs with the exact rank order of their G protein preference. Using this information, we establish a classification of GPCRs by functional selectivity, discover the existence of a G12/13-coupled receptor, G15-coupled receptors, and a variety of subclasses for Gi/o-, Gq-, and Gs-coupled receptors, culminating in development of the predictive algorithm of G protein selectivity.
- UTS2R (Urotensin-2 receptor) up-regulates the activity of GNAO1 by binding.
  Evidence (PMID 31160049; Homo sapiens, HEK-293A cell; GPCR-Ga dataset): Here we systematically quantified ligand-induced interactions between 148 GPCRs and all 11 unique G alpha subunit C-termini. For each receptor, we probed chimeric G alpha subunit activation via a transforming growth factor-alpha (TGF alpha) shedding response in HEK293 cells lacking endogenous Gq/11- and G12/13- signaling.   We defined positive coupling if any member of the subfamily scored LogRAi ≥ -1 and negative coupling if all of the members scored LogRAi < -1 (Figure 3A-B). ROC analysis gives AUC = 0.78 (Figure S4A) when considering high-confidence known coupling data and suggested a threshold of LogRAi ≥ -1.0 for defining true couplings.   The score associated to this interaction has a LogRAi ≥ -1.0.
- VIPR1 (Vasoactive intestinal polypeptide receptor 1) up-regulates the activity of GNAO1 by binding.
  Evidence (PMID 37742189; Homo sapiens, HEK-293A cell; Subtype(s): GoA, GoB; Source: Bouvier, Martemyanov; Cell line: HEK293T (Bouvier, Martemyanov); % of 1' G protein subtype (GproteinDb merged): 71%): Here, we quantitatively measure the enzymatic activity of GPCRs in living cells and reveal the G protein selectivity of 124 GPCRs with the exact rank order of their G protein preference. Using this information, we establish a classification of GPCRs by functional selectivity, discover the existence of a G12/13-coupled receptor, G15-coupled receptors, and a variety of subclasses for Gi/o-, Gq-, and Gs-coupled receptors, culminating in development of the predictive algorithm of G protein selectivity.
  Evidence (PMID 35302493; Homo sapiens, HEK-293A cell; Subtype(s): GoA, GoB; Source: Bouvier, Martemyanov; Cell line: HEK293T (Bouvier, Martemyanov); % of 1' G protein subtype (GproteinDb merged): 71%): This study describes the development and validation of a genetically encoded ebBRET-based biosensor platform allowing live-cell mapping of GPCR-G protein coupling preferences covering 12 heterotrimeric G proteins. Profiling of 100 therapeutically relevant human GPCRs resulted in 1500 pathway-specific concentration-response curves and revealed a great diversity of coupling profiles ranging from exquisite selectivity to broad promiscuity.In our dataset, which is the first using unmodified GPCRs and Gα proteins (except for Gs), 29% of the receptors coupled to only one family, whereas others displayed more promiscuity by coupling to 2, 3, or 4 families (36%, 25%, and 10%, respectively).